irisflorentin
Rattus norvegicus, Comparative Toxicogenomics Database, MeSH C570745

Irisflorentin results in increased activity of protein:
- Ache (PMID 31034797)

Interactions in context:
- 4-(6-bromo-1,3-benzodioxol-5-yl)-3a,4,5,9b-3H-cyclopenta(c)quinoline inhibits the reaction [irisflorentin results in increased activity of ACHE protein] (PMID 31034797)
